Reaction: S-methyl-5'-thioadenosine + H(+) + Diacylglycerylhomoserine = S-adenosyl-L-methionine + 1,2-Diacyl-sn-glycerol
Mass and charge balanced.
Compounds:
- S-methyl-5'-thioadenosine (MNXM1101977; chebi:17509), C11H15N5O3S, charge 0, SMILES CSC[C@H]1O[C@@H](N2C=NC3=C2N=CN=C3N)[C@H](O)[C@@H]1O
- H(+) (MNXM1; mnx:PROTON), H, charge 1, SMILES [H+]
- Diacylglycerylhomoserine (MNXM726815; chebi:81557), C9H13NO7*2, charge 0, SMILES [*]C(=O)OCC(COCCC(N)C(=O)O)OC([*])=O
- S-adenosyl-L-methionine (MNXM1363767; chebi:59789), C15H23N6O5S, charge 1, SMILES C[S+](CC[C@H]([NH3+])C(=O)[O-])C[C@H]1O[C@@H](N2C=NC3=C2N=CN=C3N)[C@H](O)[C@@H]1O
- 1,2-Diacyl-sn-glycerol (MNXM738572; seedM:cpd19004), C5H6O5*2, charge 0, SMILES [*]C(=O)OCC(CO)OC([*])=O

The same reaction in each source database:
- ModelSEED: S-Adenosyl-L-methionine + 1,2-Diacyl-sn-glycerol = H+ + 5-Methylthioadenosine + Diacylglycerylhomoserine

Names: S-adenosyl-L-methionine:1,2-diacyl-sn-glycerol 3-amino-3-carboxypropyltransferase; R09072

Source identifiers: ModelSEED rxn15942
MetaNetX MNXR173654
